RHEA:31675: perakine reductase

Enzyme classification: EC 1.1.1.317, perakine reductase
Equation: raucaffrinoline + NADP(+) = perakine + NADPH + H(+)
Left side:
- raucaffrinoline: CHEBI:63167; formula C21H24N2O3, charge 0; SMILES CC(=O)O[C@@H]1C2[C@H]3C[C@H]4C5=Nc6ccccc6[C@]51C[C@@H]2N4[C@@H](C)[C@@H]3CO
- NADP(+) [NADP(3−)]: CHEBI:58349; formula C21H25N7O17P3, charge -3; SMILES NC(=O)c1ccc[n+]([C@@H]2O[C@H](COP(=O)([O-])OP(=O)([O-])OC[C@H]3O[C@@H](n4cnc5c(N)ncnc54)[C@H](OP(=O)([O-])[O-])[C@@H]3O)[C@@H](O)[C@H]2O)c1
Right side:
- perakine: CHEBI:63168; formula C21H22N2O3, charge 0; SMILES CC(=O)O[C@@H]1C2[C@H]3C[C@H]4C5=Nc6ccccc6[C@]51C[C@@H]2N4[C@@H](C)[C@@H]3C=O
- NADPH [NADPH(4−)]: CHEBI:57783; formula C21H26N7O17P3, charge -4; SMILES NC(=O)C1=CN([C@@H]2O[C@H](COP(=O)([O-])OP(=O)([O-])OC[C@H]3O[C@@H](n4cnc5c(N)ncnc54)[C@H](OP(=O)([O-])[O-])[C@@H]3O)[C@@H](O)[C@H]2O)C=CC1
- H(+) [hydron]: CHEBI:15378; formula H, charge 1; SMILES [H+]
Reaction SMILES (left to right): [H][C@@]12C[C@@H]3C4[C@@H](OC(C)=O)[C@]5(C[C@@H]4N1[C@@H](C)[C@@H]3CO)C1=CC=CC=C1N=C52.NC(=O)C1=CC=C[N+]([C@@H]2O[C@H](COP(=O)([O-])OP(=O)([O-])OC[C@H]3O[C@@H](N4C=NC5=C4N=CN=C5N)[C@H](OP(=O)([O-])[O-])[C@@H]3O)[C@@H](O)[C@H]2O)=C1>>[H][C@@]12C[C@@H]3C4[C@@H](OC(C)=O)[C@]5(C[C@@H]4N1[C@@H](C)[C@@H]3C=O)C1=CC=CC=C1N=C52.NC(=O)C1=CN([C@@H]2O[C@H](COP(=O)([O-])OP(=O)([O-])OC[C@H]3O[C@@H](N4C=NC5=C4N=CN=C5N)[C@H](OP(=O)([O-])[O-])[C@@H]3O)[C@@H](O)[C@H]2O)C=CC1.[H+]
Status: approved, chemically balanced.
Cross-references: MetaCyc RXN-12673; KEGG R09806

Enzymes curated in Swiss-Prot (1 proteins, 1 organisms):
- Rauvolfia serpentina (Serpentine wood) (Ophioxylon serpentinum): PR, Perakine reductase (Q3L181; experimental; PMID:17142919, PMID:18409028)

Literature: PMID:18409028, PMID:17142919
